Caption: Neurobiology in FXS.Notes: (A) In the normal neurobiology of the synapse, FMRP regulates the expression of GABA receptors and the metabolism and catabolism of GABA. (B) The affected neurobiology in FXS, with reduced GABA synthesis and transport, fewer GABAA and GABAB receptors, and therefore overall reduced GABAergic activity. (C) The neurobiology in FXS with GABAergic treatments. The sites of action for the medications are indicated by stars on the various receptors and enzymes. Arbaclofen focuses on the presynaptic GABAB receptors to increase their activity with a secondary inhibitory effect on the presynaptic release of glutamate. Ganaxolone, acamprosate, and riluzole all work on the GABAA receptors to increase the reduced activity. Ganaxolone, however, has higher affinity to the extrasynaptic δ subunit containing GABAA receptors. Vigabatrin reduces the resynthesis of GABA to glutamate, which is already increased in FXS.Abbreviations: FMRP, fragile X mental retardation protein; FXS, fragile X syndrome; GABA, gamma-aminobutyric acid; GABA-T, gamma-aminobutyric acid transaminase; GAD, glutamic acid decarboxylase.
Paper: Modulation of the GABAergic pathway for the treatment of fragile X syndrome. Reymundo Lozano, et al. Neuropsychiatr Dis Treat. 2014;10:1769-1779. PMC4172237, Figure 1
Pathway figure: Neurobiology in FXS.Notes: (A) In the normal neurobiology of the synapse, FMRP regulates the expression of GABA receptors and the metabolism and catabolism of GABA
